Pathway figure: NRF2/KEAP1 signaling pathway regulation
Paper: Effect of natural compounds on NRF2/KEAP1 signaling in periodontitis: a potential use to prevent age-related disorders. Giovanni Tossetta, et al. Mol Biol Rep. 2025 Jul 30;52(1). PMC12310809, F2
Possible Homo sapiens genes, matched automatically to the figure's text: CUL3, NQO1, CAT
Possible Mus musculus genes, matched automatically to the figure's text: Cul3, cy, Nqo1, Cat, 106821731

Caption: NRF2/KEAP1 signaling pathway regulation. Under basal condition, NRF2 is bound to the KEAP1/CUL3/RBX1 E3-ubiquitin ligase complex that targets NRF2 for proteasomal degradation. However, under oxidative stress, ROS oxidate the cysteine residues of KEAP1 causing a conformational change of KEAP1 that inhibits NRF2 ubiquitination, then leading to NRF2 nuclear translocation and its binding to the ARE regions of antioxidant genes (NQO1, HO-1, etc.)
